N(1),N(11)-diethylnorspermine
Chlorocebus aethiops, Comparative Toxicogenomics Database, MeSH C059685

Effects on cell and tissue processes:
- N(1),N(11)-diethylnorspermine results in decreased cell population proliferation, in COS Cells (PMID 7656239)
